6-phosphofructokinase, muscle type (gene PFKM, UniProt P08237, HMDBP00762, locus 12q13.3); also called PFK-A, Phosphofructo-1-kinase isozyme A, Phosphofructokinase 1, Phosphofructokinase-M, Phosphohexokinase

Organism: Homo sapiens
EC: 2.7.1.11
General function: Involved in 6-phosphofructokinase activity
Specific function: Catalyzes the third step of glycolysis, the phosphorylation of fructose-6-phosphate (F6P) by ATP to generate fructose-1,6-bisphosphate (FBP) and ADP.
Domains: PFK (PF00365)

Reactions:
reaction R03236 (experimental data)
reaction R03237 (experimental data)
reaction R03238 (experimental data)
reaction R03239 (experimental data)
reaction R04779 (experimental data)

Associated metabolites:
Fructose 6-phosphate; Fructose 1,6-bisphosphate; Magnesium; Cytidine triphosphate; Inosine triphosphate; Phosphoenolpyruvic acid; Uridine triphosphate; Uridine 5'-diphosphate; Adenosine triphosphate; Guanosine diphosphate; ADP; CDP; IDP; Beta-D-Fructose 6-phosphate; D-Tagatose 1,6-bisphosphate; D-Tagatose 6-phosphate

Pathways:
Fanconi-bickel syndrome (SMP00572); Fructose and mannose metabolism (map00051); Galactose metabolism (map00052); Glycogenosis, Type VII. Tarui disease (SMP00531); glycolysis; Glycolysis / Gluconeogenesis (map00010); Glycolysis / Gluconeogenesis (map00010); Pentose phosphate pathway (map00030)

Gene Ontology:
Biological process: fructose 1,6-bisphosphate metabolic process; small molecule metabolic process; positive regulation of insulin secretion; protein homotetramerization; glucose homeostasis; glycolysis; muscle cell homeostasis; protein oligomerization; fructose 6-phosphate metabolic process
Cellular component: 6-phosphofructokinase complex; apical plasma membrane
Component: protein complex; macromolecular complex; cytoplasm; intracellular part; 6-phosphofructokinase complex; cell part
Function: phosphotransferase activity, alcohol group as acceptor; transferase activity, transferring phosphorus-containing groups; transferase activity; catalytic activity; phosphofructokinase activity; 6-phosphofructokinase activity
Molecular function: fructose-6-phosphate binding; fructose binding; 6-phosphofructokinase activity; metal ion binding; AMP binding; ATP binding
Process: metabolic process; glycolysis; glucose catabolic process; small molecule metabolic process; alcohol metabolic process; monosaccharide metabolic process; hexose metabolic process; glucose metabolic process

References:
PMID 15489334, PMID 17287340, PMID 1833270, PMID 2526045, PMID 2822475, PMID 2140567, PMID 2526044, PMID 7550225, PMID 7513946, PMID 7825568, PMID 8889589